Pathway figure: Petri Net modelling approach for analysing the behaviour of  Wnt/    ‐catenin  and  Wnt/  Ca2+  signalling pathways in arrhythmogenic right ventricular cardiomyopathy
Paper: Petri Net modelling approach for analysing the behaviour of  Wnt/    ‐catenin  and  Wnt/  Ca2+  signalling pathways in arrhythmogenic right ventricular cardiomyopathy. Nazia Azim, et al. IET Syst Biol. 2020 Dec;14(6):350-367. PMC8687399, F1

Caption: Physiological and pathophysiological signaling of Wnt‐ β‐catenin pathway (a) In the absence of Wnt ligand ‐catenin is degraded which gives rise to pathophysiological phenotypes, (b) When Wnt ligand is present then ‐catenin will translocate to nucleus and activates Wnt responsive genes and maintain homeostasis
